MNXR193979: reaction in the MetaNetX namespace

Reaction: ethyl decanoate (MNXM100679) + CoA (MNXM727276) = decanoyl-CoA (MNXM1092836) + ethanol (MNXM1108092)
Mass and charge balanced.
Compounds:
- ethyl decanoate (MNXM100679; chebi:87430), C12H24O2, charge 0, SMILES CCCCCCCCCC(=O)OCC
- CoA (MNXM727276; chebi:57287), C21H32N7O16P3S, charge -4, SMILES CC(C)(COP(=O)([O-])OP(=O)([O-])OC[C@H]1O[C@@H](N2C=NC3=C2N=CN=C3N)[C@H](O)[C@@H]1OP(=O)([O-])[O-])[C@@H](O)C(=O)NCCC(=O)NCCS
- decanoyl-CoA (MNXM1092836; chebi:61430), C31H50N7O17P3S, charge -4, SMILES CCCCCCCCCC(=O)SCCNC(=O)CCNC(=O)[C@H](O)C(C)(C)COP(=O)([O-])OP(=O)([O-])OC[C@H]1O[C@@H](N2C=NC3=C2N=CN=C3N)[C@H](O)[C@@H]1OP(=O)([O-])[O-]
- ethanol (MNXM1108092; chebi:16236), C2H6O, charge 0, SMILES CCO
EC numbers: 2.3.1

The same reaction in each source database:
- MetaCyc RXN3O-9876: ethanol + decanoyl-CoA => ethyl decanoate + coenzyme A
